Pathway: GMP biosynthesis
Organism: Paraburkholderia xenovorans (strain LB400)

Class: Purine metabolism

Sub-pathway: GMP from XMP (L-Gln route)
Step 1 of 1: GMP synthase [glutamine-hydrolyzing], gene guaA (Bxeno_A2709), UniProt Q13XE2, EC 6.3.5.2
  XMP + L-glutamine + ATP + H2O = GMP + L-glutamate + AMP + diphosphate + 2 H(+) [RHEA:11680]
  Function: Catalyzes the synthesis of GMP from XMP.
  Evidence for the pathway: by sequence model
